Organism: Mus musculus

Ligands in cell-cell communication lists:
- Adm (Pro-adrenomedullin): listed by CellChatDB v2; ADM signalling; secreted signaling; PMID 33462236
- Calca (Calcitonin gene-related peptide 1): listed by CellChatDB v2; CALC signalling; secreted signaling; PMID 30741933, 18599553
- Calcb (Calcitonin gene-related peptide 2): listed by CellChatDB v2; CALC signalling; secreted signaling; PMID 30741933, 18599553
- Iapp (Islet amyloid polypeptide): listed by CellChatDB v2; IAPP signalling; secreted signaling; PMID 28149534

Receptor: Calcr+Ramp2